# Phagocyte NADPH oxidase complex, RAC1 variant
Organism: Homo sapiens
Complex Portal accession: CPX-1017
Also called: Microbicidal nicotinamide adenine dinucleotide phosphate (NADPH) oxidase complex complex

Plays a crucial role in host defense against microbial infections by generating reactive oxygen species. Transfers electrons across the wall of the phagocytic vacuole, forming superoxide in the lumen and promoting microbial killing through the generation of reactive oxygen species and through the activity of myeloperoxidase.

Properties: In resting cells, NCF1 , NCF2, and NCF4 exist in a cytoplasmic complex which, upon activation, translocates to the membrane and associates with CYBA and CYBB (cytochrome b558) to form the enzyme. The binding of the small GTPase RAC1 appears to be a key stage in both translocation and activation, in part by which appears to inducing a conformation change in NCF2

Gene Ontology: NADPH oxidase complex (GO:0043020); superoxide-generating NADPH oxidase activity (GO:0016175); respiratory burst (GO:0045730); plasma membrane (GO:0005886)

Components:
GTP(4-) (CHEBI:37565)
FAD(3-) (CHEBI:57692)
CYBB (NADPH oxidase 2, UniProt P04839)
CYBA (Cytochrome b-245 light chain, UniProt P13498)
NCF1 (Neutrophil cytosol factor 1, UniProt P14598)
NCF2 (Neutrophil cytosol factor 2, UniProt P19878)
RAC1 (Ras-related C3 botulinum toxin substrate 1, UniProt P63000)
NCF4 (Neutrophil cytosol factor 4, UniProt Q15080)

Disease: Granulomatous disease, chronic, cytochrome-b-negative, autosomal recessive: A disorder characterized by the inability of neutrophils and phagocytes to kill microbes that they have ingested. Patients suffer from life-threatening bacterial/fungal infections.; Granulomatous disease, chronic, X-linked: A disorder characterized by the inability of neutrophils and phagocytes to kill microbes that they have ingested. Patients suffer from life-threatening bacterial/fungal infections.; Granulomatous disease, chronic, cytochrome-b-positive 1, autosomal recessive: A disorder characterized by the inability of neutrophils and phagocytes to kill microbes that they have ingested. Patients suffer from life-threatening bacterial/fungal infections.; Granulomatous disease, chronic, cytochrome-b-positive 2, autosomal recessive: A disorder characterized by the inability of neutrophils and phagocytes to kill microbes that they have ingested. Patients suffer from life-threatening bacterial/fungal infections.; Granulomatous disease, chronic, cytochrome-b-positive 3, autosomal recessive : A disorder characterized by the inability of neutrophils and phagocytes to kill microbes that they have ingested. Patients suffer from life-threatening bacterial/fungal infections.
EC: 3.6.5.2, 1
Rhea reactions: RHEA:19669
PDB structures: 1wlp, 1w70, 1E96, 1OEY
Evidence: biological system reconstruction evidence based on inference from background scientific knowledge used in manual assertion (ECO:0005547)
References: PMID 27048830, PMID 24598074, PMID 16326715